testicular receptor 4
KEGG ortholog K08544
Symbol: NR2C2, TR4

## Functional classification
* KEGG Orthology (KO) > Brite Hierarchies > Protein families: genetic information processing > Transcription factors
* KEGG Orthology (KO) > Brite Hierarchies > Protein families: signaling and cellular processes > Nuclear receptors
* Transcription factors > Eukaryotic type > Zinc finger > Cys4 hepatocyte nuclear factor 4-like
* Nuclear receptors > 2. Hepatocyte nuclear factor 4 like > 2C. Testicular receptor

## Genes in model organisms
* Homo sapiens (human): NR2C2
* Mus musculus (house mouse): Nr2c2
* Rattus norvegicus (rat): Nr2c2
* Danio rerio (zebrafish): nr2c2

## References
* Shyr CR et al. Roles of testicular orphan nuclear receptors 2 and 4 in early embryonic development and embryonic stem cells. Endocrinology 150:2454-62 (2009) doi:10.1210/en.2008-1165
